FBXL12 (F-box and leucine-rich repeat protein 12)
Signalling relations curated in SPIKE. Organism: Homo sapiens.

Interacts with: CDKN1C (IP) [PMID 18660753]; FXYD3 (IP) [PMID 16169070]